Organism: Saccharomyces cerevisiae S288C
Source: YHTP2008, clusters from affinity purification and mass spectrometry

Subunits:
LSM12
PBP1
PBP4

Complex: High-throughput cluster 163